(+)-menthofuran synthase
KEGG ortholog K15093
EC: 1.14.14.143

Reactions catalysed
* Pulegone + [Reduced NADPH---hemoprotein reductase] + Oxygen <=> (+)-Menthofuran + [Oxidized NADPH---hemoprotein reductase] + 2 H2O (R08923)

Pathways
* Monoterpenoid biosynthesis (map00902)
* Biosynthesis of secondary metabolites (map01110)

Functional classification
* Enzymes > 1. Oxidoreductases > 1.14  Acting on paired donors, with incorporation or reduction of molecular oxygen > 1.14.14  With reduced flavin or flavoprotein as one donor, and incorporation of one atom of oxygen into the other donor > 1.14.14.143  (+)-menthofuran synthase

Cross-references
* GO: 0052582

References
* Bertea CM et al. Demonstration that menthofuran synthase of mint (Mentha) is a cytochrome P450 monooxygenase: cloning, functional expression, and characterization of the responsible gene. Arch Biochem Biophys 390:279-86 (2001) doi:10.1006/abbi.2001.2378
* Mahmoud SS and Croteau RB. Menthofuran regulates essential oil biosynthesis in peppermint by controlling a downstream monoterpene reductase. Proc Natl Acad Sci U S A 100:14481-6 (2003) doi:10.1073/pnas.2436325100
